Causal activity model. Organism: Homo sapiens.

1. ribonuclease T2 activity, enabled by RNASET2 [direct assay: PMID 38697119]
   ribonucleotide-ribonucleotide(2-) residue (located in lysosomal lumen) => a 3'-end 2',3'-cyclophospho-GMP(2−) residue (located in lysosomal lumen) [PMID 38697119]
   occurs in: lysosomal lumen (part of plasmacytoid dendritic cell) [PMID 16620762]
   part of: innate immune response [PMID 38697119]
2. 5'-3' RNA exonuclease activity, enabled by PLD4 [direct assay: PMID 38697119]
   a 3'-end 2',3'-cyclophospho-GMP(2−) residue (located in lysosomal lumen) => 2',3'-cyclic GMP(1-) (located in lysosomal lumen) [PMID 38697119]
   occurs in: lysosome (part of plasmacytoid dendritic cell) [PMID 39423811]
   part of: innate immune response [PMID 38697119]
3. 5'-3' RNA exonuclease activity, enabled by PLD4 [direct assay: PMID 38697119]
   5'-end 5'-hydroxy ribonucleotidyl-ribonucleotide(1−) (located in lysosomal lumen) => 3'-end ribonucleotide 3'-phosphate(3-) residue (located in lysosomal lumen) [PMID 38697119]
   occurs in: lysosome (part of plasmacytoid dendritic cell) [PMID 39423811]
   part of: innate immune response [PMID 38697119]
4. pattern recognition receptor activity, enabled by TLR7 [mutant phenotype: PMID 38697119]
   occurs in: lysosomal membrane (part of plasmacytoid dendritic cell) [PMID 12738885]
   part of: toll-like receptor 7 signaling pathway (part of innate immune response) [PMID 38697119]
   small-molecule activator (+): 3'-end ribonucleotide 3'-phosphate(3-) residue (located in lysosomal lumen); 2',3'-cyclic GMP(1-) (located in lysosomal lumen)

Gene products: PLD4, RNASET2, TLR7

Model: Activation of TLR7 by PLD4 (Human)